MNXR172104: versatile peroxidase

Reaction: Unknown (MNXM1104963) + 1,4-benzoquinone (MNXM740100) + 2 H2O (WATER) = 1,4-dimethoxybenzene (MNXM115766) + H2O2 (MNXM732620)
Not balanced or not checked.
Compounds:
- Unknown (MNXM1104963; sabiorkM:7)
- 1,4-benzoquinone (MNXM740100; chebi:16509), C6H4O2, charge 0, SMILES O=C1C=CC(=O)C=C1
- H2O (WATER; mnx:WATER), H2O, charge 0, SMILES [H]O[H]
- 1,4-dimethoxybenzene (MNXM115766; chebi:179261), C8H10O2, charge 0, SMILES COC1=CC=C(OC)C=C1
- H2O2 (MNXM732620; chebi:16240), H2O2, charge 0, SMILES [H]OO[H]
EC numbers: 1.11.1.16 (versatile peroxidase)

The same reaction in each source database:
- SABIO-RK 14208: H2O2 + 1,4-Dimethoxybenzene = Unknown + 2 H2O + 1,4-Benzoquinone
